Caffeine biosynthesis pathway and related gene expression in tea plants
Multi-omics analysis reveals the regulatory mechanism of shading on quality-related metabolites in Camellia sinensis cv. Lifeng. Xiaojun Niu, et al. Food Chem (Oxf). 2025 Dec;11(NA). PMC12593660, F5

The caffeine biosynthesis pathway and related gene expression in tea plants. (A) The biosynthesis pathway of caffeine in tea plants. (B) Heat map of the genes detected in the biosynthesis pathway of caffeine from the transcriptome data
